geranylgeranyl diphosphate biosynthesis

1 reaction in ModelSEED biochemistry, ordered through shared intermediates.

1. trans,trans-Farnesyl-diphosphate:isopentenyl-diphosphate farnesyltranstransferase (rxn01486): Isopentenyldiphosphate + Farnesyldiphosphate => PPi + Geranylgeranyl diphosphate. EC 2.5.1.29

Classes: Sesterterpenoid Biosynthesis; Phylloquinol Biosynthesis; Geranylgeranyl Diphosphate Biosynthesis; Polyprenyl Biosynthesis; Quinol and Quinone Biosynthesis; Diterpenoid Biosynthesis; Cofactor, Prosthetic Group, Electron Carrier, and Vitamin Biosynthesis; Terpenoid Biosynthesis; Secondary Metabolite Biosynthesis

Contained in: ophiobolin F biosynthesis; methyl phomopsenoate biosynthesis; plaunotol biosynthesis; paspaline biosynthesis; brassicicene C biosynthesis; stellatic acid biosynthesis; fusicoccin A biosynthesis; superpathway of geranylgeranyldiphosphate biosynthesis I (via mevalonate); superpathway of phylloquinol biosynthesis; superpathway of geranylgeranyl diphosphate biosynthesis II (via MEP); taxadiene biosynthesis (engineered); Methanobacterium thermoautotrophicum biosynthetic metabolism